Organism: Mammalia
Source: CORUM 5.0

Subunits:
CACNA2D1
CACNB1
Cacna1b
SIGMAR1

Complex: Cacna1b-CACNB1-CACNA2D1-SIGMAR1 complex